RHEA:65040: 1-hexadecanoyl-2-(9Z,12Z-octadecadienoyl)-sn-glycero-3-phosphoethanolamine + 1'-[1,2-di-(9Z,12Z-octadecadienoyl)-sn-glycero-3-phospho]-3'-[1-(9Z,12Z-octadecadienoyl)-sn-glycero-3-phospho]-glycerol = 1',3'-bis-[1,2-di-(9Z,12Z-octadecadienoyl)-sn-glycero-3-phospho]-glycerol + 1-hexadecanoyl-sn-glycero-3-phosphoethanolamine

Left side:
- 1-hexadecanoyl-2-(9Z,12Z-octadecadienoyl)-sn-glycero-3-phosphoethanolamine [1-hexadecanoyl-2-(9Z,12Z-octadecadienoyl)-sn-glycero-3-phosphoethanolamine zwitterion]: CHEBI:73008; formula C39H74NO8P, charge 0; SMILES CCCCC/C=C\C/C=C\CCCCCCCC(=O)O[C@H](COC(=O)CCCCCCCCCCCCCCC)COP(=O)([O-])OCC[NH3+]
- 1'-[1,2-di-(9Z,12Z-octadecadienoyl)-sn-glycero-3-phospho]-3'-[1-(9Z,12Z-octadecadienoyl)-sn-glycero-3-phospho]-glycerol [trilinoleoyl 2-monolysocardiolipin(2−)]: CHEBI:83580; formula C63H110O16P2, charge -2; SMILES CCCCC/C=C\C/C=C\CCCCCCCC(=O)OC[C@@H](O)COP(=O)([O-])OCC(O)COP(=O)([O-])OC[C@@H](COC(=O)CCCCCCC/C=C\C/C=C\CCCCC)OC(=O)CCCCCCC/C=C\C/C=C\CCCCC
Right side:
- 1',3'-bis-[1,2-di-(9Z,12Z-octadecadienoyl)-sn-glycero-3-phospho]-glycerol [tetralinoleoyl cardiolipin(2−)]: CHEBI:83581; formula C81H140O17P2, charge -2; SMILES CCCCC/C=C\C/C=C\CCCCCCCC(=O)OC[C@H](COP(=O)([O-])OCC(O)COP(=O)([O-])OC[C@@H](COC(=O)CCCCCCC/C=C\C/C=C\CCCCC)OC(=O)CCCCCCC/C=C\C/C=C\CCCCC)OC(=O)CCCCCCC/C=C\C/C=C\CCCCC
- 1-hexadecanoyl-sn-glycero-3-phosphoethanolamine [1-hexadecanoyl-sn-glycero-3-phosphoethanolamine zwitterion]: CHEBI:73004; formula C21H44NO7P, charge 0; SMILES CCCCCCCCCCCCCCCC(=O)OC[C@@H](O)COP(=O)([O-])OCC[NH3+]
Reaction SMILES (left to right): [H][C@@](COC(=O)CCCCCCCCCCCCCCC)(COP(=O)([O-])OCC[NH3+])OC(=O)CCCCCCC/C=C\C/C=C\CCCCC.CCCCC/C=C\C/C=C\CCCCCCCC(=O)OC[C@@H](O)COP(=O)([O-])OCC(O)COP(=O)([O-])OC[C@@H](COC(=O)CCCCCCC/C=C\C/C=C\CCCCC)OC(=O)CCCCCCC/C=C\C/C=C\CCCCC>>CCCCC/C=C\C/C=C\CCCCCCCC(=O)OC[C@H](COP(=O)([O-])OCC(O)COP(=O)([O-])OC[C@@H](COC(=O)CCCCCCC/C=C\C/C=C\CCCCC)OC(=O)CCCCCCC/C=C\C/C=C\CCCCC)OC(=O)CCCCCCC/C=C\C/C=C\CCCCC.CCCCCCCCCCCCCCCC(=O)OC[C@@H](O)COP(=O)([O-])OCC[NH3+]
Status: approved, chemically balanced.
Specific form of: 1'-[1,2-diacyl-sn-glycero-3-phospho],3'-[1-acyl-sn-glycero-3-phospho]-glycerol + a 1,2-diacyl-sn-glycero-3-phosphoethanolamine = a cardiolipin + a 1-acyl-sn-glycero-3-phosphoethanolamine (RHEA:35843)

Enzymes curated in Swiss-Prot (1 proteins, 1 organisms):
- Drosophila melanogaster (Fruit fly): Taz, Tafazzin (Q9V6G5; physiological direction left-to-right and right-to-left; experimental; PMID:17082194)

Literature: PMID:17082194
